# cadherin 8, type 2
KEGG ortholog K06800
Symbol: CDH8

Pathways:
Cadherin signaling (map04519)

Functional classification:
KEGG Orthology (KO) > Brite Hierarchies > Protein families: signaling and cellular processes > Cell adhesion molecules
Cell adhesion molecules > Cadherins > Major cadherins

Genes in model organisms:
Homo sapiens (human): CDH8
Mus musculus (house mouse): Cdh8
Rattus norvegicus (rat): Cdh8
Danio rerio (zebrafish): cdh8

References:
Shimoyama Y et al. Identification of three human type-II classic cadherins and frequent heterophilic interactions between different subclasses of type-II classic cadherins. Biochem J 349:159-67 (2000) doi:10.1042/bj3490159
Potter E et al. The cadherin-catenin system: implications for growth and differentiation of endocrine tissues. Endocr Rev 20:207-39 (1999) doi:10.1210/edrv.20.2.0362
Stemmler MP. Cadherins in development and cancer. Mol Biosyst 4:835-50 (2008) doi:10.1039/b719215k
